Psmc1: innate immunity interactions
Curated in InnateDB. Organism: Mus musculus.

Eed interacts with Psmc1 (physical association). coimmunoprecipitation, stem cell, embryo, PMID 24457600; affinity chromatography technology, PMID 24457600